med14 (ZFIN:ZDB-GENE-030131-8867)
GO-CAM causal activity model. Organism: Danio rerio.

Annotated activities:
- med14 acts causally upstream of or within ventricular system development [mutant phenotype: PMID 9007241]
- med14 acts causally upstream of or within embryonic viscerocranium morphogenesis [mutant phenotype: PMID 26553192]
- med14 acts causally upstream of or within brain development [mutant phenotype: PMID 9007241]
- med14 acts causally upstream of or within stem cell population maintenance [mutant phenotype: PMID 25772472]
- med14 acts causally upstream of or within neural crest cell differentiation [mutant phenotype: PMID 26553192]
- med14 acts causally upstream of or within blood vessel morphogenesis [mutant phenotype: PMID 17531218]